Decreased testosterone by the fetal Leydig cells, Hypermethylation in the fetal testis
Key event 662, AOP-Wiki

Level of organisation: Molecular
Component: process DNA hypermethylation (GO:0044026), action increased

Part of:
- Modulation of Adult Leydig Cell Function Subsequent to Hypermethylation in the Fetal Testis (AOP 74, as molecular initiating event)